Pathway: fatty acid beta-oxidation
Organism: Salmonella paratyphi C (strain RKS4594)

Class: Lipid metabolism

Member: 3-ketoacyl-CoA thiolase, gene fadI (SPC_1316), UniProt C0PZX5, EC 2.3.1.16
  an acyl-CoA + acetyl-CoA = a 3-oxoacyl-CoA + CoA [RHEA:21564]
  Location: Cytoplasm
  Evidence for the pathway: by sequence model
